estradiol 17 beta-cypionate
Sus scrofa, Comparative Toxicogenomics Database, MeSH C007630

Estradiol 17 beta-cypionate results in increased expression of mRNA:
- C1S, CASP1, CD163, CXCL11, CXCL9, CYP3A29, DHFR, GBP1, IL2RG, ITGB2, MMP7, MRC1, PSMB8, SLA-DMA, SLA-DOA, SPDEF, TAP1, TYROBP (PMID 22497863)

Estradiol 17 beta-cypionate results in decreased expression of mRNA:
- ITGA8, TP53BP2 (PMID 22497863)
